Biosynthesis of puwainaphycin F, minutissamide A, minutissamide B, minutissamide C and 1 more in Anabaena sp. UHCC-0399

Organism: Anabaena sp. UHCC-0399 (NCBI taxon 2303154)
Biosynthetic class: NRPS, Type I
Locus: MH325200.1
Annotation: completeness unknown, quality questionable.

Compounds
puwainaphycin F: C51H82ClN13O15, 1151.5742 Da; SMILES C/C=C/1\C(=O)N[C@H](C(=O)N[C@@H](C(=O)N[C@H](C(=O)N([C@H](C(=O)N2CCC[C@H]2C(=O)N[C@@H]([C@H](C(=O)N[C@H](C(=O)N/C(=C/C)/C(=O)N[C@H](C(=O)N1)CC(=O)N)C(C)C)O)[C@@H](C)CCCCCCCCCl)CC(=O)N)C)[C@@H](C)O)C)CC(=O)N; bioactivity: surfactant; database ids pubchem:53467209
minutissamide A: C55H89N13O16, 1187.6550 Da; SMILES CCC(=O)CCCCCCCCC[C@H](C)[C@@H]1[C@H](C(=O)N[C@H](C(=O)N/C(=C/C)/C(=O)N[C@H](C(=O)N/C(=C/C)/C(=O)N[C@H](C(=O)N[C@@H](C(=O)N[C@H](C(=O)N([C@H](C(=O)N2CCC[C@H]2C(=O)N1)CC(=O)N)C)[C@@H](C)O)C)CC(=O)N)CC(=O)N)C(C)C)O; database ids pubchem:53467644
minutissamide B: C55H91N13O16, 1189.6707 Da; SMILES CCC(CCCCCCCCC[C@H](C)[C@@H]1[C@H](C(=O)N[C@H](C(=O)N/C(=C/C)/C(=O)N[C@H](C(=O)N/C(=C/C)/C(=O)N[C@H](C(=O)N[C@@H](C(=O)N[C@H](C(=O)N([C@H](C(=O)N2CCC[C@H]2C(=O)N1)CC(=O)N)C)[C@@H](C)O)C)CC(=O)N)CC(=O)N)C(C)C)O)O; database ids pubchem:53467423
minutissamide C
minutissamide D

Genes, in cluster order
puwA (AXN93605.1; 2854 aa, - strand): PuwA. predicted role: biosynthetic; domain order Condensation_LCL - AMP-binding - nMT - PCP - Condensation_LCL - AMP-binding - PCP - Thioesterase
orf2 (AXN93606.1; 643 aa, - strand): ORF2
orf3 (AXN93607.1; 696 aa, + strand): ORF3
puwI (AXN93608.1; 714 aa, + strand): PuwI. predicted role: biosynthetic, additional; domain order CAL_domain - ACP
puwJ (AXN93609.1; 427 aa, + strand): PuwJ. predicted role: biosynthetic, additional; domains p450
puwB (AXN93610.1; 2549 aa, + strand): PuwB. predicted role: biosynthetic; domain order PKS_KS(Hybrid-KS) - PKS_AT - PKS_DH2 - cMT - PKS_ER - PKS_KR - ACP
puwc (AXN93611.1; 492 aa, + strand): PuwC. predicted role: biosynthetic, additional; domain order CAL_domain
puwD (AXN93612.1; 93 aa, + strand): PuwD. predicted role: biosynthetic, additional; domain order ACP
puwE (AXN93613.1; 3099 aa, + strand): PuwE. predicted role: biosynthetic; domain order PKS_KS(Hybrid-KS) - PKS_AT - PP-binding - Aminotran_3 - Condensation_LCL - AMP-binding - PCP
puwF (AXN93614.1; 2884 aa, + strand): PuwF. predicted role: biosynthetic; domain order Condensation_LCL - AMP-binding - PCP - Condensation_DCL - AMP-binding - PCP - Condensation_LCL
puwG (AXN93615.1; 2975 aa, + strand): PuwG. predicted role: biosynthetic; domain order PCP - Condensation_DCL - AMP-binding - PCP - Condensation_LCL - AMP-binding - PCP - Epimerization - TIGR01720 - NRPS-COM_Cterm
puwH (AXN93616.1; 1121 aa, + strand): PuwH. predicted role: biosynthetic; domain order NRPS-COM_Nterm - Condensation_DCL - AMP-binding - PCP
orf1 (AXN93617.1; 643 aa, + strand): ORF1. predicted role: transport

Assembly line
Modules named Unk have no recorded position, so they may be out of order or listed twice.
Module Unk01 on puwA (NRPS type1): adenylation selecting asparagine [Structure-based inference; Sequence-based prediction]
Module Unk02 on puwA (NRPS type1): adenylation selecting proline [Structure-based inference; Sequence-based prediction]
Module Unk03 on puwE (NRPS type1): adenylation selecting valine [Structure-based inference; Sequence-based prediction]
Module Unk04 on puwF (NRPS type1): adenylation selecting threonine [Structure-based inference; Sequence-based prediction]
Module Unk05 on puwF (NRPS type1): adenylation selecting asparagine, threonine [Structure-based inference; Sequence-based prediction]
Module Unk06 on puwG (NRPS type1): adenylation selecting asparagine [Structure-based inference; Sequence-based prediction]
Module Unk07 on puwG (NRPS type1): adenylation selecting alanine, glycine, serine [Structure-based inference; Sequence-based prediction]
Module Unk08 on puwH (NRPS type1): adenylation selecting threonine [Structure-based inference; Sequence-based prediction]

References: PMID 30504214